Reaction: (Phosphate)n + D-Glucose <-> D-Glucose 6-phosphate + (Phosphate)n (SABIO-RK)

Mycobacterium tuberculosis: polyphosphate---glucose phosphotransferase (EC 2.7.1.63).
  D-Glucose + (Phosphate)n => D-Glucose 6-phosphate + (Phosphate)n; rate law Ordered Bi Bi; pH 7.5, 30 °C; Km((Phosphate)n) 1.39e-05 ± 1.4e-06 M, concentration((Phosphate)n) 1.25e-06 to 2e-05 M, Ki((Phosphate)n) 3.4e-06 ± 1.6e-06 M, kcat/Km(D-Glucose) 7.1e+05 ± 7e+04 M^-1 s^-1, unknown 2.1e+11 ± 7e+10 M^-2 s^-1, concentration(D-Glucose) 0.00033 to 0.004 M, Km(D-Glucose) 0.00028 ± 4e-05 M, kcat/Km((Phosphate)n) 1.4e+07 ± 1e+06 M^-1 s^-1, kcat 199 ± 10 s^-1, Kd((Phosphate)n) 48 s^-1
  D-Glucose + (Phosphate)n => (Phosphate)n + D-Glucose 6-phosphate; rate law Dead-end inhibition; pH 8.6, 30 °C; Ki(Xylose) 0.0025 ± 0.0004 M, concentration((Phosphate)n) 2e-05 M, Ki(Xylose) 0.0017 M, concentration(Xylose) 0 to 0.01 M
  D-Glucose + (Phosphate)n => (Phosphate)n + D-Glucose 6-phosphate; rate law Dead-end inhibition; pH 8.6, 30 °C; concentration(AMP) 0 to 0.05 M, concentration((Phosphate)n) 6.7e-06 M, Ki(AMP) 0.012 M, Ki(AMP) 0.02 M, Ki(AMP) 0.033 ± 0.011 M, Ki(AMP) 26 ± 3
  D-Glucose + (Phosphate)n => (Phosphate)n + D-Glucose 6-phosphate; rate law Dead-end inhibition; pH 8.6, 30 °C; Ki(AMP) 0.015 ± 0.0008 M, concentration(D-Glucose) 1.3, concentration(AMP) 0 to 0.05 M
  D-Glucose + (Phosphate)n => (Phosphate)n + D-Glucose 6-phosphate; rate law Dead-end inhibition; pH 8.6, 30 °C; Km((Phosphate)n) 0.0061 M, concentration(D-Glucose) 12, concentration(Fructose 6-phosphate) 0 to 0.029 M, Ki(Fructose 6-phosphate) 0.026 ± 0.002 M
  D-Glucose + (Phosphate)n => D-Glucose 6-phosphate + (Phosphate)n; rate law Dead-end inhibition; pH 8.6, 30 °C; concentration(Fructose 6-phosphate) 0 to 0.082 M, Ki(Fructose 6-phosphate) 0.078 ± 0.034 M, Ki(Fructose 6-phosphate) 0.109 ± 0.022 M, Ki(Fructose 6-phosphate) 0.047 M, Ki(Fructose 6-phosphate) 0.042 M, concentration((Phosphate)n) 8e-06 M
  (Phosphate)n + D-Glucose => (Phosphate)n + D-Glucose 6-phosphate; rate law Dead-end inhibition; pH 8.6, 30 °C; Ki(D-Glucose 6-phosphate) 0.0121 ± 0.0027 M, concentration(D-Glucose 6-phosphate) 0 to 0.02 M, Ki(D-Glucose 6-phosphate) 0.0121 M, concentration(D-Glucose) 20
Mycobacterium tuberculosis: polyphosphate---glucose phosphotransferase (EC 2.7.1.63), ppgK (A5U654). Source: Purification of polyphosphate and ATP glucose phosphotransferase from Mycobacterium tuberculosis H37Ra: evidence that poly(P) and ATP glucokinase activities are catalyzed by the same enzyme (PMID 8381043).
  (Phosphate)n + D-Glucose => (Phosphate)n + D-Glucose 6-phosphate; pH 8.6, 30 °C; concentration(D-Glucose) 0.0138 M, kcat/Km((Phosphate)n) 8.083e+06 M^-1 s^-1, Km((Phosphate)n) 1.84e-05 M, kcat 149.3 s^-1
Mycobacterium tuberculosis: polyphosphate---glucose phosphotransferase (EC 2.7.1.63), ppgK (A5U654). Source: Kinetic mechanisms of polyphosphate glucokinase from Mycobacterium tuberculosis (PMID 8703950).
  D-Glucose + (Phosphate)n => (Phosphate)n + D-Glucose 6-phosphate; rate law Ordered Bi Bi; pH 8.6, 30 °C; Km((Phosphate)n) 6.1e-06 ± 9e-07 M, Km(D-Glucose) 0.00037 ± 8e-05 M, kcat 208 ± 12 s^-1, concentration(D-Glucose) 0.00033 to 0.004 M, Kd((Phosphate)n) 333 s^-1, Ki((Phosphate)n) 9.5e-06 ± 3.1e-06 M, unknown 6e+10 ± 1e+10 M^-2 s^-1, concentration((Phosphate)n) 1.25e-06 to 2e-05 M, kcat/Km((Phosphate)n) 3.5e+07 ± 9e+06 M^-1 s^-1, kcat/Km(D-Glucose) 5.6e+05 ± 9e+04 M^-1 s^-1
  D-Glucose + (Phosphate)n => (Phosphate)n + D-Glucose 6-phosphate; inhibited by Xylose; rate law Dead-end inhibition; pH 8.6, 30 °C; concentration(Xylose) 0 to 0.01 M, Ki(Xylose) 0.0028 M, concentration(D-Glucose) 0.0008 M, Ki(Xylose) 0.009 ± 0.0006 M